C1b-C2b:*-*:C1b+C2b-C1b+C2b; C1b-C2b:*-*:C1b+C2b-C1b+C2b
KEGG reaction class RC03320 (atom-type changes at the reaction centre, the different atoms and the matched atoms)

Substrate-product pairs
  (11Z)-Hexadec-11-enoyl-CoA / (10E,12Z)-Hexadeca-10,12-dienoyl-CoA

Reactions
  (11Z)-Hexadec-11-enoyl-CoA + Reduced acceptor + Oxygen <=> (10E,12Z)-Hexadeca-10,12-dienoyl-CoA + Acceptor + 2 H2O (R11004)
